# HMS1 regulon

Organism: Saccharomyces cerevisiae S288c
Source: YEASTRACT+
Targets: 1186 genes: 61 with DNA binding evidence, 1133 with expression evidence, 8 with both
Sign: positive means that the factor raises the gene's expression

Chip-on-chip (direct evidence; Harbison 2004, PMID 15343339). Strain S288c. Condition: YPD medium; mid-log phase. Genes bound (9):
HSL7, CKS1, YDR042C, SPS2, RML2, WBP1, GDI1, ERG26, HOM6

Chip-on-chip (direct evidence; Workman 2006, PMID 16709784). Strain S288c. Genes bound (2):
HSL7, CKS1

Chip-on-chip (direct evidence; Lee 2002, PMID 12399584). Strain S288c. Condition: YPD medium; mid-log phase. Genes bound (60):
HSL7, YBR134W, CKS1, ECM31, HMLALPHA2, YCL065W, YCR018C-A, MAK32, SLM5, PMP1, HMRA2, NUP84, SUB2, RPL31A, BDF2, MBP1, YDR042C, VMS1, CSN9, SLY1, YAP6, RPL27B, SPS2, WBP1, TMA20,
YCK3, GDI1, YGK1, ERG26, THG1, YGR026W, YOR1, OSH7, PTC7, LAM1, SOP4, HOM6, MMO1, TFA2, DNM1, RPS31, MRPL24, SPC98, PHO80, PDR5, GLD1, SCO2, CHM7, SNR37, SNR56,
SNR57, SNR61, SNR67, SNR70, SNR71, YNCL0040W, YNCH0001W, YNCH0003C, YNCE0023W, YNCJ0019C

lacZ - wt vs TF mutant (indirect evidence; Chen 2010, PMID 20162531). Strain BY4742. Condition: CIT2-lacZ reporter gene was transformed into a wt vs isogenic bHLH knock-out RO+ strains (DELTAhms1 with mitochondrial DNA). CIT2-lacZ expression was assayed from cultures grown in the absence (I-C-) of inositol and choline with  high-phosphate (Pi high) or in the presence of I+C+ containing either low-phosphate (Pi low) or high-phosphate (Pi high). Genes negatively regulated (1):
CIT2

lacZ - wt vs TF mutant (indirect evidence; Chen 2010, PMID 20162531). Strain BY4742. Condition: CIT2-lacZ reporter gene was transformed into a wt vs isogenic bHLH knock-out RO+ strains (DELTAhms1 without mitochondrial DNA). CIT2-lacZ expression was assayed from cultures grown in the absence (I-C-) of inositol and choline with  high-phosphate (Pi high) or in the presence of I+C+ containing either low-phosphate (Pi low) or high-phosphate (Pi high). Genes negatively regulated (1):
CIT2

Microarray analysis - wt vs TF mutant (indirect evidence; Reimand 2010, PMID 20385592). Strain S288c. Condition: YPD medium; mid-log phase. Genes negatively regulated (1):
YML094C-A

Microarray analysis - wt vs TF mutant (indirect evidence; Reimand 2010, PMID 20385592). Strain S288c. Condition: YPD medium; mid-log phase. Genes positively regulated (2):
YML057C-A, YAL042C-A

lacZ - wt vs TF mutant (indirect evidence; Shetty 2010, PMID 20935143). Strain S288c. Condition: Without Inositol and Choline high phosphate. Genes positively regulated (1):
INO1

lacZ - wt vs TF mutant (indirect evidence; Shetty 2010, PMID 20935143). Strain S288c. Condition: Without Inositol and Choline low phosphate. Genes positively regulated (1):
INO1

Microarray analysis - wt vs TF overexpression (indirect evidence; Chua 2006, PMID 16880382). Condition: Cells grown in selective medium supplemented with 2% raffinose before induction with 2% galactose for 3 h. Genes positively regulated (319):
PAU8, SEO1, FES1, RAD16, YPC1, YBR184W, PCS60, ARO4, HAB1, SUL1, PHO89, MAL32, COS2, GEX1, VBA3, KAR4, APA1, GRX1, STE50, FUS1, FRM2, ADY2, SRD1, PET18, HSP30,
CTR86, FIG2, GIT1, YCR102C, PAU3, MPH2, SOR2, THI13, AAD4, YDL241W, ACK1, YDL177C, CDC36, RDI1, RAD59, GPM2, ENA2, ENA1, MTC5, HSP42, ADK1, MET32, EXG2, HIM1, IAT4,
URH1, DIT1, PDR15, STE14, DYN2, MFA1, VPS3, EMI2, EUG1, SPS2, SPS1, APA2, FDC1, YDR541C, PAU10, DLD3, PRB1, SDD1, ACA1, TPA1, PIC2, ICL1, SHC1, SSA4, YER138W-A,
DMC1, COS4, THI5, AAD16, AAD6, YFL040W, GYP8, PAU5, YFL012W, IGD1, PES4, ULI1, MET10, RRT5, RPL29, PAU11, VEL1, ADH4, HXK2, COG1, DSD1, STR3, RAD54, SUT1, GPI10,
CWC23, PRM8, AGA2, UGA1, GSC2, ACB1, FMP48, GID10, YGR067C, PDC6, NNF2, PRP31, BTN2, THI4, ECL1, GTO1, RTS3, RNR4, BIO2, IMA1, MAL13, MAL12, PAU13, MUP3, SBP1,
WSC4, YHL026C, DUR3, NEL1, INM1, FSH1, DYS1, DMA1, FMO1, CRG1, YHR210C, FLO5, PHO12, PAU14, PRM5, PFK26, RNR3, PRM2, MND2, DAL1, DAL7, PAU15, YIR043C, PAU1, YJL218W,
REE1, IMA5, YJL213W, RPL39, CPS1, ASG7, TPK1, FBP26, SMT1, ROQ1, YJL132W, RNR2, MET3, SFC1, YJR096W, TDA4, JHD2, MET5, HOM6, DAL5, PAU16, HYM1, APE1, YKL070W, CSE4,
PHD1, CAP1, GAP1, YSR3, PCK1, VBA5, PAU18, JLP1, YLL056C, YCT1, HSP104, PAU17, SSA2, PDC1, NRS1, OSW2, XYL2, EMP46, TML25, PDC5, PUT1, HMX1, ADY4, PIG1, ATG39,
CIS1, FBP1, ATG23, PAU4, COS3, ATR1, CYB2, YML053C, PRM6, CAT2, FMS1, YET2, YMR085W, VBA1, ALD2, HSC82, YMR196W, GFD1, URA10, FKS3, SNO4, PAU19, COS1, THI12, AAD14,
PRM1, MET2, LAP3, TEP1, MLS1, SNN1, LAP2, NCE103, SIS1, YNR014W, PPG1, MVD1, AGA1, YNR071C, HXT17, PAU6, BDS1, ZPS1, MCH4, SHR5, MET22, SMC5, TSR4, ESC8, YSP3,
YOR008C-A, HMS1, NRT1, TRS33, SWT1, MPC54, RPS30B, YOR186W, MCP1, SPS4, CIN1, AMF1, FIT3, FDH1, HSP33, HSP32, ATG41, HSP82, FMP40, YPL216W, GUP2, MF(ALPHA)1, PRM4, ATG5, SPO19,
SPC29, SSE1, SSU1, GLR1, YPL088W, LEE1, KTR6, OAZ1, VPS16, CIT3, PDH1, ICL2, RLF2, YPR027C, SMK1, TDA6, CUR1, CSA1, DPB2, OPT2, ARR2, GDH3, PTA1, CYS3, SSA1,
RFA1, FLO1, PHO11, TEL1, MOH1, YBL029W, PEP1, UGA2, GAL10, GAL1, FIG1, FMP23, YBR062C, TIP1, HSP26, UBC4, YJL068C, ZAP1, TDH1

Microarray analysis - wt vs TF overexpression (indirect evidence; Chua 2006, PMID 16880382). Condition: Cells grown in selective medium supplemented with 2% raffinose before induction with 2% galactose for 3 h. Genes negatively regulated (139):
YBR090C, AGP2, MBA1, PMP1, IMG2, HO, SFA1, MRH1, MRPL1, UPC2, ADR1, MHR1, TIM11, GPI8, HXT7, MRP1, BCS1, SDH7, STL1, RIP1, PMP2, SAH1, RSM18, FTR1, ADK2,
AGX1, MIC19, MRF1, MET13, GPG1, YGK1, SCW11, PMA1, YGR016W, CLB6, CYS4, YHB1, QCR10, YHR033W, COX6, YNG2, MSR1, COX23, SPL2, ARO9, SPO16, FMC1, RSM25, MAM33, ATP12,
QCR8, INO1, TIM17, ASF1, GSM1, RSM26, ATP2, MST1, MRPL38, MRPL31, CMC1, HAP4, MDH1, YKL069W, SFK1, YKL033W-A, MRPL13, SDH2, IZH3, PET309, USB1, UPS2, SAM1, CDD1, GSY2,
YPT6, ATP14, ACO1, NMD4, RPS22B, COX8, BDF1, PHO84, NDI1, AIM33, RPS17A, AAC1, FET3, SEC14, CIN4, MRPS17, SKY1, ZIM17, MRPS18, TOS6, POP3, MRPL17, WHI3, TDA7, YGP1,
SWS2, COX5A, YNL046W, ATG3, LRO1, NRM1, PPM2, PFK27, YGK3, SDH5, ARG1, TIR2, CIN5, CYT1, RTS2, MRPL23, TUF1, SAS5, YOR268C, SLY41, SFG1, YPL277C, RBD2, COX10, COX11,
SUR1, PMA2, ATP20, YME1, MCM16, DBF20, YPR147C, NCE102, GCV3, MRP21, COR1, CDS1, SCO1, RPS11B

Microarray analysis - WT vs TF Deletion (indirect evidence; Reimand 2010, PMID 20385592). Strain BY4741; S288C; R1158. Condition: Standard YPD conditions Dataset ewxtracted from The Longhorn Array Database (LAD). Transcription factor gene deletion. Genes positively regulated (416):
SEO1, PHO3, TPS1, ADH5, SSE2, SMY2, DTR1, SMP1, GDT1, PGI1, YBR197C, KTR3, YBR220C, PDB1, PCS60, ARC40, ALG7, TSC10, SSH1, HMLALPHA1, FUS1, LEU2, NFS1, ILV6, STP22,
PGK1, YCR013C, YCR023C, MATALPHA1, YCR041W, RRT12, YCR049C, ARE1, YCR050C, THR4, SOL2, PAT1, ABP1, SSB1, GGC1, PCL2, SNA4, YDL118W, RPN6, RPL4B, KCS1, TPS2, SED1, GIS1, TMS1,
SWF1, HOM2, SSY1, YDR187C, CCT6, NUP42, MSC2, AHA1, HEM1, RTN1, LYS4, EXG2, AKR1, DPL1, GIC2, SWA2, YDR341C, NPL3, SPP41, SAM2, YDR541C, PRB1, PCM1, GLY1, GDA1,
URA3, YEL010W, GCD11, CHO1, SAH1, HOM3, ILV1, YER152C, OXA1, PDA1, TUB2, MDJ1, SAD1, YFR006W, YFR018C, LSB3, DUG1, YFR057W, ZRT1, GUS1, VRG4, SIP2, MRF1, TAF6, ARC1,
MF(ALPHA)2, SDS23, YGL039W, YGL024W, ERG4, YGR011W, RME1, ASN2, LSB1, YGR137W, CYS4, CHO2, RTS3, RNR4, TYS1, CRH1, TDH3, ZPR1, YHB1, ENO1, YGR259C, HUA1, SCW4, BGL2, ZUO1,
YRF1-3, GUT1, AIM17, MRP4, ERG11, DED81, THR1, PUT2, SSZ1, TRM5, YHR112C, EPT1, YCK1, CHS7, DSE2, ENO2, OYE2, GND1, GPI16, ERG9, AIM46, YHR214W, YHR214W-A, IMD2, YHR219W,
CSS1, SUC2, UBP7, RRD1, SIM1, PRM5, POR2, AVT7, RCI37, CST6, BCY1, YIL032C, YIR016W, LYS1, HSP150, CIS3, YAK1, YJL118W, GSH1, SAG1, TAH11, MIR1, TDA4, STE24, ATP2,
MNS1, PMT4, YJR146W, HMS2, BAT2, STE3, YKL177W, ZRT3, PIR1, PIR3, AVT3, YKL131W, MDH1, TEF4, FBA1, IXR1, PAN3, LAC1, YKR012C, PRY2, UTH1, PLN1, NAP1, PTR2, DPS1,
PSR1, ADE16, SMF3, AFB1, YLR041W, PDC1, ERG3, FRS1, ALT1, HOG1, YPS3, CKI1, ACS2, YLR159W, YLR161W, YLR177W, SAM1, TOS4, MSS51, TUB4, CPR6, YLR217W, THI7, CSC1, HSP60,
CTS1, EXG1, YLR302C, MET17, ACO1, NMA1, MID2, YLR339C, RPP0, TAL1, ELO3, YLR374C, STP3, YLR379W, CSR1, CCW14, IMD3, MRPL4, YRF1-4, RSC9, ERG13, PHO84, NDI1, ATR1, VAN1,
ALO1, TUB1, CMP2, IMD4, USA1, NSE5, PLB2, ERG5, MSN2, BUB2, ADH3, ASI1, RIM11, SIP5, LDO45, EAR1, TOM40, GAS3, FMP42, BCH1, DSK2, LCB1, ADH2, UBP15, ELP6,
YMR317W, ERR3, YMR326C, KRE1, VNX1, MCK1, WSC2, PRM1, LYP1, YIF1, NRD1, LAP3, ALG9, YNL190W, TDA7, PSD1, INN1, DMA2, YNL115C, APP1, EOS1, NIS1, MLF3, SUN4, YDJ1,
YNL058C, YNL057W, POR1, SFB2, LAP2, IDH1, BCL1, CRZ1, SSN8, PUB1, SMM1, SEC12, BUD17, ARC35, YNR042W, MVD1, AGA1, LYS9, HPF1, PFK27, MCH4, ADH1, DSC2, SPE2, GAS5,
MDM38, TAT2, TOS7, SLG1, RTS1, ROD1, AHC1, STI1, HMS1, RPL3, MSA1, NRT1, TGL5, LPX1, OST3, SPR1, THI72, MCA1, HER1, WTM2, WTM1, MKK1, ENV9, SRL1, YOR248W,
SEC63, BUD7, SLY41, FAA1, PMT3, FRT1, SCD5, MRS2, PYK2, MEK1, AMF1, RDR1, FIT2, ERR1, ERR2, FEX2, FUM1, CLN2, YPL247C, FLC1, THI6, TPK2, MF(ALPHA)1, SVS1, PXA1,
KES1, UME1, SSU1, RLM1, GPI2, RGL1, TIM50, LGE1, DIG1, CAM1, PHO85, MET12, CMR3, YME1, GLN1, VMA13, SMK1, TKL1, PIN3, PTA1, ERV46, FUN19, FUN26, TPD3, CYS3,
MDM10, YAR062W, YAR068W, BNA4, ALG3, PIN4, HEK2, SCT1, IPP1, RPL4A, TIP1, TDH1, YGR109W-A, LYS21, YAL069W, YIL082W

Microarray analysis - WT vs TF Deletion (indirect evidence; Reimand 2010, PMID 20385592). Strain BY4741; S288C; R1158. Condition: Standard YPD conditions Dataset ewxtracted from The Longhorn Array Database (LAD). Transcription factor gene deletion. Genes negatively regulated (320):
YBR090C, TIM12, CMD1, YSY6, SEC66, AIM4, ERV15, GPX2, DUT1, SRB6, MIC12, MRPL37, MRPL27, FYV5, GRX1, CWH36, MRPL32, RIM1, AHC2, YCR090C, HMRA1, YCR097W-A, OST4, RPL35A, RPL41A,
RPL35B, RPL41B, EXP1, RPP1A, RPL31A, RPS29B, MRP10, EMC10, AIM7, RPS13, PAA1, SSS1, YDR102C, MRX14, RUB1, CSN9, YDR209C, HTB1, HTA1, PHM6, HNT2, TIM11, FCF1, CNL1, FRQ1,
LSM6, YDR396W, NCB2, RPS17B, RPS18A, GUK1, MFA1, RPL27B, RPL37B, SMT3, SBH2, MXR1, ISD11, RPL23B, RPS26B, LSM5, RPL22B, STE2, SMX2, RPL29, MTC3, COX13, RPS26A, MRM2, MON1,
RPL28, YGL102C, MMS2, RPB9, AGA2, RPL24A, RPL30, LEU1, ERP6, RPS25A, POP6, RPL26B, ACB1, SPT4, YGR064W, PEX8, RPL11B, RPS23A, RPL24B, TIM13, PCT1, TRX2, RSM27, PXR1, RPL14B,
TIM10, RPL27A, RPS27B, CUP1-1, CUP1-2, NOP10, LRP1, LSM12, SPL2, RPL42B, RPC10, BAT1, AIM20, RPL40A, RRT14, RPS24B, APQ12, EMC5, SNL1, BAR1, URM1, IST3, BUD19, GON7, QCR8,
RPA34, RPS21B, ALB1, LSM8, RPA12, TMH11, RPL43B, SOD1, TIM8, URA1, OXP1, STE6, YKT6, YKL169C, ELF1, RPS27A, CMC1, SRP21, OAC1, UTP11, YKL069W, YKL063C, TOA2, MDM35, SFT1,
RPL14A, MRP17, RPS21A, RPL40B, COF1, LDB18, EMC6, COX17, SDO1, SNF7, COX12, TRX1, FCF2, RPL22A, BUD28, SND2, SPC3, FYV7, LCL2, YLR125W, SMD3, RPS31, RPL37A, RSA3, SSP120,
TMA7, RPS28B, SMD2, RPS30A, SEC72, ATP14, UBC12, RPL38, RPS25B, YLR334C, GAS2, RPL26A, DIC1, YLR349W, RPS22B, RPS29A, COX8, VPS33, RPL31B, URA4, RPN13, YML108W, GIM5, YML084W, ATP18,
BET5, SPC2, RCF1, RPS18B, RPS17A, MRPL39, AIM34, YMR046W-A, TVP18, SDD2, MED11, CIN4, YMR158C-A, RPL36A, MRPL44, RPS10B, RPL20A, YMR245W, COX7, TIF11, MRPL33, MRPS18, RPS19B, ATX1, SUI1,
MRX7, RPL42A, YNL150W, PGA2, LSM7, YNL146W, YNL114C, NOP15, SWS2, TOM7, GPI15, HHF2, MRPL50, HUB1, RSM19, CSS3, NOP8, RIB4, RPL25, MDH2, RPS19A, ZEO1, ATP19, SDH5, MIM1,
YOR008C-A, HSP10, SFM1, TOM6, BUD21, RPS30B, TOA1, YOR203W, RPB10, YOR225W, ISU2, RPL33B, TMA16, NAT5, CDC31, RBL2, CAF20, YOR277C, RDL1, RPS10A, RPL20B, SNC2, SNX3, RPS12, YOR387C,
ATP15, RPL36B, YAR1, CHP1, NIP7, RTC6, DAP1, POC4, RPL33A, YPL142C, YPL071C, MET31, EGD1, RET3, DSS4, ATP20, RPL43A, YPR044C, YPR050C, NHP6A, YPR053C, FCY1, LTP1, ECM1, YAL045C,
POP5, SNC1, MIX23, RPL32, SCS22, MRP21, RPL23A, YBL062W, IAI11, YBL028C, RPL19B, LSM2, POP8, HTA2, ECM15, NTH2, HHF1, HHT1, RPL19A, YER087C-A

Systematic name: YOR032C
Product: Hms1p
